Galactose metabolism in Mannheimia haemolytica (Pasteurella haemolytica)

Class: Carbohydrate metabolism

Member: UDP-glucose 4-epimerase, gene galE, UniProt Q59678, EC 5.1.3.2
  UDP-alpha-D-glucose = UDP-alpha-D-galactose [RHEA:22168]
  Cofactors: NAD(+)
  Function: Involved in the metabolism of galactose. Catalyzes the conversion of UDP-galactose (UDP-Gal) to UDP-glucose (UDP-Glc) through a mechanism involving the transient reduction of NAD.
